Organism: Homo sapiens
Source: DisGeNet, disease

Members (3):
FGFR2, FGFR3, TWIST1

Category: Saethre-Chotzen Syndrome